Organism: Homo sapiens

Regulation collected from pathway and interaction resources:
Transcription factors without a cited paper, each regulates transcription of [this gene product]: FOS [KEGG, PAZAR, DoRothEA confidence D]
Binding partners, no direction known: CEBPB [KEGG]; NFKB1 [KEGG]; TUBGCP3 [BioGRID, HINT; PMID 23886939, 26496610, 31862189, 33355144, 35078983, 38305685, 38609661]

Intercellular roles and location: intracellular

Target: TUBGCP2
Identifier: Q9BSJ2
Protein name: Gamma-tubulin complex component 2